Organism: Salmonella agona (strain SL483)

Sub-pathway: glutathione from L-cysteine and L-glutamate
Step 1 of 2: Glutamate--cysteine ligase, gene gshA (SeAg_B2937), UniProt B5F346, EC 6.3.2.2
  L-cysteine + L-glutamate + ATP = gamma-L-glutamyl-L-cysteine + ADP + phosphate + H(+) [RHEA:13285]
  Evidence for the pathway: by sequence model

Pathway: glutathione biosynthesis (sulfur metabolism) in Salmonella agona (strain SL483).
